Wnt targeting agents for the Wnt/Beta-catenin signaling pathway
Targeting Wnt Signaling for Gastrointestinal Cancer Therapy: Present and Evolving Views. Moon Jong Kim, et al. Cancers (Basel). 2020 Dec;12(12):3638. PMC7761926, F2

Wnt targeting agents for the Wnt/β-catenin signaling pathway. Wnt targeting agents for GI cancers mainly focus on the inhibition of the key molecules in Wnt/β-catenin signaling, such as inhibiting WNT ligands (ipafricept, LGK794), inhibiting Wnt receptors/coreceptors (vantictumab, rosmantuzumab), stabilizing the destruction complex (AZ1366, hydroxychloroquine), and inhibiting β-catenin-dependent transcriptional machinery (MSAB, PRI-724).

Text mining of the figure suggests these Homo sapiens genes: PORCN, NOTUM, WIF1, LGR5, CER1, LRP6, LRP5, ZNRF3, RNF43, TNKS, CTNNB1, GSK3B, TNIK, APC
